GMP biosynthesis in Rhizobium meliloti (strain 1021) (Ensifer meliloti) (Sinorhizobium meliloti)

Class: Purine metabolism

Sub-pathway: GMP from XMP (L-Gln route)
Step 1 of 1: GMP synthase [glutamine-hydrolyzing], gene guaA (R00314), UniProt Q92SQ3, EC 6.3.5.2
  XMP + L-glutamine + ATP + H2O = GMP + L-glutamate + AMP + diphosphate + 2 H(+) [RHEA:11680]
  Function: Catalyzes the synthesis of GMP from XMP.
  Evidence for the pathway: by sequence model
